EC 3.5.3.12: agmatine deiminase

Reaction catalysed:
- agmatine + H2O = N-carbamoylputrescine + NH4(+)
Comments:
- The plant enzyme also catalyzes the reactions of EC 2.1.3.3, EC 2.1.3.6 and EC 2.7.2.2, thus functioning as a putrescine synthase, converting agmatine and ornithine into putrescine and citrulline, respectively.
Class: Hydrolases (EC 3.-.-.-) > Acting on carbon-nitrogen bonds, other than peptide bonds (EC 3.5.-.-) > In linear amidines (EC 3.5.3.-)
Rhea reactions: agmatine + H2O = N-carbamoylputrescine + NH4(+) (RHEA:18037)
Pathways recorded on its proteins:
- Amine and polyamine biosynthesis; putrescine biosynthesis via agmatine pathway; N-carbamoylputrescine from agmatine (16)

Swiss-Prot proteins (60 in 58 organisms):
- Arabidopsis thaliana (Mouse-ear cress): AIH (Q8GWW7)
- Ectopseudomonas mendocina (strain ymp) (Pseudomonas mendocina): aguA (A4XP44)
- Enterococcus faecalis (strain ATCC 700802 / V583): aguA (Q837U5)
- Lactococcus lactis subsp. lactis (strain IL1403) (Streptococcus lactis): aguA (Q9CEY6)
- Latilactobacillus sakei subsp. sakei (strain 23K) (Lactobacillus sakei subsp. sakei): aguA (Q8RPX2)
- Legionella pneumophila (strain Lens): aguA (Q5X0L4)
- Legionella pneumophila (strain Paris): aguA (Q5X986)
- Legionella pneumophila subsp. pneumophila (strain Philadelphia 1 / ATCC 33152 / DSM 7513): aguA (Q5ZZK4)
- Listeria monocytogenes serotype 4b (strain F2365): aguA1 (Q725C6), aguA2 (Q725C4)
- Listeria monocytogenes serovar 1/2a (strain ATCC BAA-679 / EGD-e): aguA1 (Q8YAS5), aguA2 (Q8YAS3)
- Marinomonas sp. (strain MWYL1): aguA (A6VVD9)
- Medicago truncatula (Barrel medic) (Medicago tribuloides): AIH (G7JT50)
- Mycoplasma capricolum subsp. capricolum (strain California kid / ATCC 27343 / NCTC 10154): aguA (Q2SRJ6)
- Mycoplasma mycoides subsp. mycoides SC (strain CCUG 32753 / NCTC 10114 / PG1): aguA (Q6MSR8)
- Pectobacterium atrosepticum (strain SCRI 1043 / ATCC BAA-672) (Erwinia carotovora subsp. atroseptica): aguA (Q6CZ80)
- Photobacterium profundum (strain SS9): aguA (Q6LG16)
- Pseudomonas aeruginosa (strain ATCC 15692 / DSM 22644 / CIP 104116 / JCM 14847 / LMG 12228 / 1C / PRS 101 / PAO1): aguA (Q9I6J9)
- Pseudomonas aeruginosa (strain LESB58): aguA (B7V2K4)
- Pseudomonas aeruginosa (strain UCBPP-PA14): aguA (Q02UC5)
- Pseudomonas fluorescens (strain ATCC BAA-477 / NRRL B-23932 / Pf-5): aguA (Q4KJX9)
- Pseudomonas fluorescens (strain SBW25): aguA (C3K5U8)
- Pseudomonas paraeruginosa (strain DSM 24068 / PA7) (Pseudomonas aeruginosa (strain PA7)): aguA (A6UY93)
- Pseudomonas putida (strain ATCC 47054 / DSM 6125 / CFBP 8728 / NCIMB 11950 / KT2440): aguA (Q88R68)
- Pseudomonas putida (strain ATCC 700007 / DSM 6899 / JCM 31910 / BCRC 17059 / LMG 24140 / F1): aguA (A5VX45)
- Pseudomonas putida (strain GB-1): aguA (B0KI18)
- Pseudomonas savastanoi pv. phaseolicola (strain 1448A / Race 6) (Pseudomonas syringae pv. phaseolicola (strain 1448A / Race 6)): aguA (Q48Q55)
- Pseudomonas syringae pv. syringae (strain B728a): aguA (Q4ZLL3)
- Pseudomonas syringae pv. tomato (strain ATCC BAA-871 / DC3000): aguA (Q87UB2)
- Selenomonas ruminantium: aguA (Q5KR05)
- Shewanella baltica (strain OS155 / ATCC BAA-1091): aguA (A3D798)
- Shewanella baltica (strain OS185): aguA (A6WR31)
- Shewanella baltica (strain OS195): aguA (A9KYH3)
- Shewanella baltica (strain OS223): aguA (B8E8S8)
- Shewanella frigidimarina (strain NCIMB 400): aguA (Q083U9)
- Shewanella oneidensis (strain ATCC 700550 / JCM 31522 / CIP 106686 / LMG 19005 / NCIMB 14063 / MR-1): aguA (Q8EIF2)
- Shewanella putrefaciens (strain CN-32 / ATCC BAA-453): aguA (A4Y946)
- Shewanella sp. (strain ANA-3): aguA (A0L0W9)
- Shewanella sp. (strain MR-4): aguA (Q0HF12)
- Shewanella sp. (strain MR-7): aguA (Q0HYZ3)
- Shewanella sp. (strain W3-18-1): aguA (A1RHF0)
- Streptococcus mutans serotype c (strain ATCC 700610 / UA159): aguA (Q8DW17)
- Streptococcus pneumoniae (strain 70585): aguA (C1C6Q3)
- Streptococcus pneumoniae (strain ATCC 700669 / Spain 23F-1): aguA (B8ZP26)
- Streptococcus pneumoniae (strain ATCC BAA-255 / R6): aguA (Q8DQ68)
- Streptococcus pneumoniae (strain CGSP14): aguA (B2IP79)
- Streptococcus pneumoniae (strain Hungary19A-6): aguA (B1IB89)
- Streptococcus pneumoniae (strain JJA): aguA (C1CDR9)
- Streptococcus pneumoniae (strain P1031): aguA (C1CK08)
- Streptococcus pneumoniae (strain Taiwan19F-14): aguA (C1CRX2)
- Streptococcus pneumoniae serotype 2 (strain D39 / NCTC 7466): aguA (Q04L01)
- Streptococcus pneumoniae serotype 4 (strain ATCC BAA-334 / TIGR4): aguA (Q97RA4)
- Streptomyces avermitilis (strain ATCC 31267 / DSM 46492 / JCM 5070 / NBRC 14893 / NCIMB 12804 / NRRL 8165 / MA-4680): aguA (Q82JP0)
- Streptomyces coelicolor (strain ATCC BAA-471 / A3(2) / M145): aguA (O86509)
- Stutzerimonas stutzeri (strain A1501) (Pseudomonas stutzeri): aguA (A4VFL7)
- Vibrio parahaemolyticus serotype O3:K6 (strain RIMD 2210633): aguA (Q87NU5)
- Yersinia pestis: aguA (Q8ZHG0)
- Yersinia pseudotuberculosis serotype I (strain IP32953): aguA (Q666N7)
- Yersinia pseudotuberculosis serotype O:1b (strain IP 31758): aguA (A7FEY8)
